3-Hydroxy-OPC6-CoA (cpd15049) in ModelSEED biochemistry

formula C37H56N7O19P3S, charge -4, mass 1028.0; SMILES CC/C=C\C[C@@H]1C(=O)CC[C@@H]1CCCC(O)CC(=O)SCCNC(=O)CCNC(=O)[C@H](O)C(C)(C)COP(=O)([O-])OP(=O)([O-])OC[C@H]1O[C@@H](n2cnc3c(N)ncnc32)[C@H](O)[C@@H]1OP(=O)([O-])[O-]; InChIKey OMDQVIUYDJAWHX-GCCFKKQCSA-J

KEGG C16333

Consumed in:
- 3-Hydroxy-OPC6-CoA <=> H2O + trans-2-Enoyl-OPC6-CoA (rxn07683, EC 4.2.1.17, 4.2.1.74)
- NAD + 3-Hydroxy-OPC6-CoA <=> NADH + H+ + 3-Oxo-OPC6-CoA (rxn07684, EC 1.1.1.211, 1.1.1.35)